Potential mechanisms of TGF-Beta-induced upregulation of Nox4 gene expression
NADPH oxidase-dependent redox signaling in TGF-β-mediated fibrotic responses. Fan Jiang, et al. Redox Biol. 2014;2:267-272. PMC3909817, F4

Potential mechanisms of TGF-β-induced upregulation of Nox4 gene expression. (A) TGF-β may stimulate Nox4 expression via the classical Smad2/3 pathway and activation of the PI3K pathway. (B) A putative Smad binding motif (boxed) is present in the Nox4 gene promoter region, which is conserved in human, mouse and rat.

Candidate Homo sapiens genes, from OCR of the figure and alias matching: SMAD2, SMAD3, NOX4
